Organism: Homo sapiens
Source: CollecTRI2
Regulator class: candidate transcription cofactor
Content: signed links from curated resources and from text mining of abstracts (ExTRI2); counts in brackets are statements of an increase or a decrease

Activated targets (1):
- CDKN1C (cyclin dependent kinase inhibitor 1C): ExTRI2 (2 up, 0 down); PMID 21333655, 17591696

Repressed targets (1):
- BGLAP (bone gamma-carboxyglutamate protein): ExTRI2; PMID 35032339

Targets with no sign in the literature, given a positive sign by the database's default rules (4):
- RUNX2 (RUNX family transcription factor 2): ExTRI2; PMID 35032339
- SP7 (Sp7 transcription factor): ExTRI2; PMID 35032339
- BCAT2 (branched chain amino acid transaminase 2): ExTRI2; PMID 37993768
- PPM1K (protein phosphatase, Mg2+/Mn2+ dependent 1K): ExTRI2; PMID 37993768

Regulator: NAP1L2 (nucleosome assembly protein 1 like 2)
